Protein: CPEB3 (cytoplasmic polyadenylation element binding protein 3)
Species: Homo sapiens
Database: PhosphoSitePlus regulatory sites
Protein type: RNA-binding
UniProt: Q8NE35

Modified sites with a known effect (2):
- K46 sumoylation: PLSSETPkPEENSAV | function: molecular association, regulation | protein binding: ACTB (disrupted) | note: SUMOylation of CPEB3 is a potential inhibitor for the CPEB3/F-actin interaction | PMID 32848053
- K294 sumoylation: NPISPLKkPFSSNVI | function: molecular association, regulation | protein binding: ACTB (disrupted) | note: SUMOylation of CPEB3 is a potential inhibitor for the CPEB3/F-actin interaction | PMID 32848053
